Enzyme: CTSG
Organism: Homo sapiens
Modification: cleavage
Protein name: Cathepsin G

Substrates and sites (the sources may list a subunit or partner of the modifying enzyme):
1. C3: Arg748 [SIGNOR; PMID 1861080]; Leu751 [SIGNOR; PMID 1861080]
2. CXCL12: Leu26 [HPRD; PMID 11241273]
3. F2R: Arg41 [SIGNOR; PMID 10978167]; Phe43 [SIGNOR; PMID 10978167]; Phe55 [SIGNOR; PMID 10978167]; Tyr69 [SIGNOR; PMID 10978167]
4. F2RL1: Leu38 [SIGNOR; PMID 10978167]; Phe59 [SIGNOR; PMID 10978167]; Phe64 [SIGNOR; PMID 10978167]
5. IGFBP3: His169 [HPRD; PMID 10512690]; His175 [HPRD; PMID 10512690]; Leu230 [HPRD; PMID 10512690]; Leu236 [HPRD; PMID 10512690]
6. SERPIND1: Val458 [SIGNOR; PMID 2318847]